Phosphatidylethanolamine biosynthesis in Helicobacter pylori (strain Shi470)

Class: Phospholipid metabolism

Sub-pathway: phosphatidylethanolamine from CDP-diacylglycerol
Step 2 of 2: Phosphatidylserine decarboxylase proenzyme, gene psd (HPSH_07025), UniProt B2UVC1, EC 4.1.1.65
  a 1,2-diacyl-sn-glycero-3-phospho-L-serine + H(+) = a 1,2-diacyl-sn-glycero-3-phosphoethanolamine + CO2 [RHEA:20828]
  Cofactors: pyruvate
  Location: Cell membrane; Peripheral membrane protein
  Function: Catalyzes the formation of phosphatidylethanolamine (PtdEtn) from phosphatidylserine (PtdSer).
  Evidence for the pathway: by sequence model
